MNXR140480: reaction in the MetaNetX namespace

Reaction: genkwanin + a reduced flavin + O2 = an oxidized flavin + scutellarein 7-methyl ether + H2O
Not balanced or not checked.
Compounds:
- genkwanin (MNXM54871; chebi:192700), C16H11O5, charge -1, SMILES COC1=CC2=C(C(=O)C=C(C3=CC=C(O)C=C3)O2)C([O-])=C1
- a reduced flavin (MNXM728238; chebi:62787), C12H11N4O2*, charge 0, SMILES [*]N1C2=CC(C)=C(C)C=C2NC2=C1NC(=O)NC2=O
- O2 (MNXM735438; chebi:15379), O2, charge 0, SMILES O=O
- an oxidized flavin (MNXM729100; chebi:60531), C12H8N4O2*, charge -1, SMILES [*]N1C2=CC(C)=C(C)C=C2N=C2C(=O)[N-]C(=O)N=C21
- scutellarein 7-methyl ether (MNXM82481; chebi:192701), C16H12O6, charge 0, SMILES COC1=CC2=C(C(=O)C=C(C3=CC=C(O)C=C3)O2)C(O)=C1O
- H2O (WATER; mnx:WATER), H2O, charge 0, SMILES [H]O[H]
EC numbers: 1.14.14

The same reaction in each source database:
- MetaCyc RXN-14748: genkwanin + dioxygen + a reduced [NADPH-hemoprotein reductase] => scutellarein 7-methyl ether + H2O + an oxidized [NADPH-hemoprotein reductase]
